magnesium-protoporphyrin O-methyltransferase
KEGG ortholog K03428
Symbol: bchM, chlM
EC: 2.1.1.11

Reactions catalysed:
- S-Adenosyl-L-methionine + Magnesium protoporphyrin <=> S-Adenosyl-L-homocysteine + Magnesium protoporphyrin monomethyl ester (R04237)

Pathways:
- Porphyrin metabolism (map00860)
- Metabolic pathways (map01100)
- Biosynthesis of secondary metabolites (map01110)

Functional classification:
- Enzymes > 2. Transferases > 2.1  Transferring one-carbon groups > 2.1.1  Methyltransferases > 2.1.1.11  magnesium protoporphyrin IX methyltransferase

Genes in model organisms:
- Arabidopsis thaliana (thale cress): CHLM
- Oryza sativa japonica (Japanese rice): 4340015
- Synechocystis sp. PCC 6803: chlM

Cross-references:
- COG: COG0500
- GO: 0046406

References:
- Gibson LC and Hunter CN. The bacteriochlorophyll biosynthesis gene, bchM, of Rhodobacter sphaeroides encodes S-adenosyl-L-methionine: Mg protoporphyrin IX methyltransferase. FEBS Lett 352:127-30 (1994) PMID:7925960
